MNXR199913: reaction in the MetaNetX namespace

Reaction: a (2E)-unsaturated fatty acyl-[acp] + AMP = a (2E)-unsaturated fatty acyl-adenylate + a soluble [acyl-carrier protein]
Not balanced or not checked.
Compounds:
- a (2E)-unsaturated fatty acyl-[acp] (MNXM1562608; metacycM:2E-Unsaturated-Fatty-Acyl-ACP), C17H26N3O9PS*3, charge -1, SMILES [*]/C=C/C(=O)SCCNC(=O)CCNC(=O)[C@H](O)C(C)(C)COP(=O)([O-])OC[C@H](N[*])C([*])=O
- AMP (MNXM728294; chebi:456215), C10H12N5O7P, charge -2, SMILES NC1=NC=NC2=C1N=CN2[C@@H]1O[C@H](COP(=O)([O-])[O-])[C@@H](O)[C@H]1O
- a (2E)-unsaturated fatty acyl-adenylate (MNXM1562609; metacycM:2E-Unsaturated-Fatty-Acyl-Adenylate), C13H14N5O8P*, charge -1, SMILES [*]/C=C/C(=O)OP(=O)([O-])OC[C@H]1O[C@@H](N2C=NC3=C(N)N=CN=C32)[C@H](O)[C@@H]1O
- a soluble [acyl-carrier protein] (MNXM740695; metacycM:ACP), C14H25N3O8PS*2, charge -1, SMILES [*]N[C@@H](COP(=O)([O-])OCC(C)(C)[C@@H](O)C(=O)NCCC(=O)NCCS)C([*])=O

The same reaction in each source database:
- MetaCyc RXN-23244: a (2E)-unsaturated fatty acyl-adenylate + a soluble [acyl-carrier protein] => a (2E)-unsaturated fatty acyl-[acp] + AMP + H+
